PTH2R: innate immunity interactions
Curated in InnateDB. Organism: Homo sapiens.

PTH2R interacts with POLR2F (transcriptional regulation; PTH2R dna). chromatin immunoprecipitation assay, lymphocyte, Burkitt lymphoma cell line, PMID 23994473